SLC25A38 (Homo sapiens): relations recorded in Comparative Toxicogenomics Database

SLC25A38 is affected by atrazine [PMID 22378314]; benzo[a]pyrene [PMID 32234424]; cyclosporin A [PMID 25562108]; methylarsonous acid [PMID 23487506]; ozone [PMID 35430440]; paracetamol [PMID 25704631, 33387578]; phenobarbital [PMID 19159669]; temozolomide [PMID 31758290]; testosterone [PMID 33359661]; thapsigargin [PMID 22378314]; tunicamycin [PMID 22378314]; valproic acid [PMID 25979313].